bisphenol AF
Rattus norvegicus, Comparative Toxicogenomics Database, MeSH C583074

Bisphenol AF results in increased expression of mRNA:
- Abca1, Abca3, Abhd2, Adam12, Adam19, Adam23, Adcy5, Aff1, Ar, Arrb1, Atp2b4, Cbl, Cd177, Cd79b, Cdc14a, Cdh5, Cdon, Cds2, Col4a2, Col5a1, Cyp1b1, Ddr2, Dpysl3, Egfr, Egr1, Elf4, Erbb4, Esr1, Fli1, Fndc3b, Fstl1, Gan, Grik3, Hhip, Hif1an, Ikzf3, Il17rd, Il2rb, Ldlr, Lifr, Lpar2, Lpp, Map2, Mgat5, Mid1, Mmp19, Ncoa2, Ndst1, Nid1, Nlgn2, Notch3, Nr4a1, Nr4a3, Nrp1, Nrp2, Ntn1, Pde4d, Pde5a, Pou2af1, Prkaa2, Ptch1, Ptprj, Rag1, Rgs5, Slc16a2, Slc7a2, Spdef, Spib, Sspn, Star, Stc1, Tead1, Tgfbr2, Tgfbr3, Thbd, Tns1, Trim25, Trim71, Uprt, Zbtb16, Zyg11a (PMID 27567155)
- Abat, Akr1b15, Aldh18a1, Alms1, Arhgef5, Asic1, Atg16l1, B9d1, Bsn, Ccnb1, Chordc1, Cldn1, Clk1, Cox20, Crebbp, Cyb5r1, Cycs, Cyp17a1, Dennd2a, Dnah5, Dpep1, Dsp, Ebf3, Epha4, Epyc, Etfbkmt, Fancm, Galnt6, Gdi1, Gsta5, Gxylt1, Hivep2, Hnrnph2, Hsd3b3, Hspd1, Ltbp1, Luc7l1, Majin, Mccc2, Mfap3l, Minpp1-ps1, Mpdz, Mpp4, mt-Nd4, Nphs1, Nr5a2, Nxpe2, Papss2, Plat, Plxna3, Prkar2b, Prss36, Rad21l1, Rev1, Rpl17, Rufy2, Scrn2, Slc22a25, Slx4ip, Syt9, Sytl4, Tcaf1, Tenm4, Tfrc, Tgfbr1, Tmem114, Tmem91, Tnks2, Ttc27, Zc3hav1, Zfp40, Zfp536, Zfp715, Zfp780b, Zfyve19 (PMID 39938710)
- Dgat1, Gadd45b, Il1b, Il6, Nfkb1, Scd, Sod1, Sod2, Tnf (PMID 39151878)
- Oga (PMID 31332466)

Bisphenol AF results in decreased expression of mRNA:
- Abca6, Acad10, Alas1, Aldh2, Apoe, Atp2b3, C1qa, C3, C4b, C7, Camkk2, Ca2, Ccdc178, Ccdc38, Ccdc80, Ccl11, Cd4, Cebpd, Cfd, Clstn2, Commd1, Creb3l2, Csf1r, Cst12, Cxcl10, Cxcl16, Dpf2, Dpt, Fabp12, Fcna, Fcrl2, Ftcd, Gimap4, Girdinl1, Gnrhr, Gpnmb, Gstt3, Hapln3, Hcls1, Hmgcr, Hsd3b1, Idh1, Ifi27, Ifi27l2a, Irf7, Itgbl1, Itm2a, Itm2c, Jup, Mlip, Msln, Mvp, Myadm, Ndufa1, Npc2, Nuak2, Nxn, Olr1433, P2rx2, Pbp2, Pck2, Pfkp, Pknox2, Pla2g2d, Plpp3, Pltp, Postn, Ppp1r35, Prnp, Rarres1, RGD1565959, Rpl17-ps16, RT1-T24-4, Sec14l4, Serinc5, Serpinb6a, Slc35f2, Slco2b1, Slfn4, Spata16, Spock2, Stat3, Sult5a1, Tapbpl, Tmem176b, Tox2, Trpm8, Wdr95 (PMID 39938710)
- Cyp11a1, Esr1, Hsd17b3, Inhbb, Lhcgr, Scarb1, Srebf1, Star (PMID 22504055)
- Ecel1, Il18, Il24, Mt3, Npr2, Prtn3 (PMID 27567155)
- Cat, Cyp17a1, Dhh, Sod1, Sod2 (PMID 35605789)
- Dio1, Dio2, Thra, Thrb (PMID 28167136)
- Tshb (PMID 30099086)

Bisphenol AF results in decreased expression of protein:
- Cat, Cyp17a1, Dhh, Hsd17b3, Ppargc1a, Sirt1, Sod1, Sod2 (PMID 35605789)
- Cyp11a1, Scarb1, Star (PMID 22504055)
- Amh, Dpysl3 (PMID 27567155)

Bisphenol AF results in increased expression of protein:
- Ar, Cyp11a1, Ptprj, Star (PMID 27567155)
- Egfr, Pcna, Ptgs2, Rela (PMID 38003411)
- Cst3, Got1 (PMID 39151878)
- Fshb, Lhb (PMID 22504055)

Bisphenol AF results in increased acetylation of protein:
- Akt1, Creb1 (PMID 31332466)

Bisphenol AF results in decreased activity of protein:
- Hsd11b2 (PMID 36871355)
- Oga (PMID 31332466)

Bisphenol AF affects the expression of mRNA:
- Uchl3 (PMID 39938710)

Interactions in context:
- Estradiol promotes the reaction [bisphenol AF results in decreased expression of DIO2 mRNA] (PMID 30099086)
- pyrrolidine dithiocarbamic acid affects the reaction [bisphenol AF results in increased expression of EGFR protein] (PMID 38003411)
- pyrrolidine dithiocarbamic acid inhibits the reaction [bisphenol AF results in increased expression of PCNA protein] (PMID 38003411)
- pyrrolidine dithiocarbamic acid inhibits the reaction [bisphenol AF results in increased expression of PTGS2 protein] (PMID 38003411)
- pyrrolidine dithiocarbamic acid inhibits the reaction [bisphenol AF results in increased expression of RELA protein] (PMID 38003411)
- Estradiol promotes the reaction [bisphenol AF results in decreased expression of THRA mRNA] (PMID 30099086)
- [Estradiol co-treated with bisphenol AF] results in increased expression of TSHB mRNA (PMID 30099086)

Effects on cell and tissue processes:
- bisphenol AF results in increased activation of immune response, in Spleen (PMID 39151878)
- bisphenol AF results in increased cardiac muscle hypertrophy, in Fetus, Myocytes, Cardiac, Cell Line (PMID 37611474)
- bisphenol AF results in increased cell population proliferation, in Prostate (PMID 38003411)
- [bisphenol AF results in increased cell population proliferation] which results in increased expression of PCNA protein, in Prostate (PMID 38003411)
- pyrrolidine dithiocarbamic acid inhibits the reaction [bisphenol AF results in increased cell population proliferation], in Prostate (PMID 38003411)
- pyrrolidine dithiocarbamic acid inhibits the reaction [[bisphenol AF results in increased cell population proliferation] which results in increased expression of PCNA protein], in Prostate (PMID 38003411)
- bisphenol AF affects estrogen metabolic process, in Plasma (PMID 39938710)
- [bisphenol AF affects estrogen metabolic process] which results in increased abundance of Estradiol, in Plasma (PMID 39938710)
- bisphenol AF affects lipid catabolic process, in Testis (PMID 35605789)
- [bisphenol AF affects lipid catabolic process] which results in increased abundance of Malondialdehyde, in Testis (PMID 35605789)
- bisphenol AF affects male gonad development, in Testis (PMID 39938710)
- bisphenol AF affects meiotic nuclear division, in Testis, Germ Cells (PMID 35605789)
- bisphenol AF results in increased negative regulation of lipid metabolic process, in Liver (PMID 39151878)
- bisphenol AF affects ovarian follicle development, in Ovarian Follicle (PMID 39938710)
- bisphenol AF promotes the reaction [Triiodothyronine results in increased positive regulation of cell population proliferation], in Pituitary Gland, Cell Line (PMID 30099086)
- bisphenol AF results in increased positive regulation of cell population proliferation, in Pituitary Gland, Cell Line (PMID 30099086)
- [Estradiol co-treated with bisphenol AF] promotes the reaction [Triiodothyronine results in increased positive regulation of cell population proliferation], in Pituitary Gland, Cell Line (PMID 30099086)
- [Estradiol co-treated with bisphenol AF] results in increased positive regulation of cell population proliferation, in Pituitary Gland, Cell Line (PMID 30099086)
- bisphenol AF results in decreased positive regulation of multicellular organism growth, in Fetus (PMID 27567155)
- [bisphenol AF co-treated with Dichloroethylenes analog co-treated with bisphenol S co-treated with Methoxychlor] results in increased positive regulation of organ growth, in Uterus (PMID 27473340)
- [bisphenol AF co-treated with Methoxychlor] results in increased positive regulation of organ growth, in Uterus (PMID 27473340)
- bisphenol AF results in increased positive regulation of organ growth, in Uterus (PMID 27473340)
- bisphenol AF results in increased positive regulation of response to oxidative stress, in Kidney (PMID 39151878)
- bisphenol AF results in increased positive regulation of testosterone secretion, in Serum (PMID 27567155)
- bisphenol AF affects testosterone biosynthetic process, in Serum (PMID 35605789)
- bisphenol AF affects testosterone biosynthetic process, in Plasma (PMID 39938710)
- [bisphenol AF affects testosterone biosynthetic process] which results in decreased abundance of Testosterone, in Serum (PMID 35605789)
- [bisphenol AF affects testosterone biosynthetic process] which results in decreased abundance of Testosterone, in Plasma (PMID 39938710)
- bisphenol AF results in increased testosterone biosynthetic process, in Testis (PMID 27567155)
- bisphenol AF results in increased uterine epithelium development, in Uterus (PMID 27473340)
- bisphenol AF results in increased uterine gland development, in Uterus (PMID 27473340)
